Data on one enzyme class from the literature (BRENDA)
Natural substrates and products in Bacillus subtilis: ATP + H2O + aliphatic sulfonate-[sulfonate-binding protein][side 1] -> ADP + phosphate + aliphatic sulfonate[side 2] + [sulfonate-binding protein][side 1] [Van der Ploeg 1998, Van Der Ploeg 1998]; ATP + H2O + alkanesulfonate-[alkanesulfonate-binding protein][side 1] -> ADP + phosphate + alkanesulfonate[side 2] + [alkanesulfonate-binding protein][side 1] [Kertesz 2001]
Substrates and products in Bacillus subtilis: ATP + H2O + butanesulfonate-[sulfonate-binding protein][side 1] -> ADP + phosphate + butanesulfonate[side 2] + [sulfonate-binding protein][side 1] [Van der Ploeg 1998, Van Der Ploeg 1998]; ATP + H2O + cysteate-[sulfonate-binding protein][side 1] -> ADP + phosphate + cysteate[side 2] + [sulfonate-binding protein][side 1] [Van der Ploeg 1998, Van Der Ploeg 1998]; ATP + H2O + cysteine-[cysteine-binding protein][side 1] -> ADP + phosphate + cysteine[side 2] + [cysteine-binding protein][side 1] [Van der Ploeg 1998, Van Der Ploeg 1998]; ATP + H2O + cystine-[cystine-binding protein][side 1] -> ADP + phosphate + cystine[side 2] + [cystine-binding protein][side 1] [Van der Ploeg 1998, Van Der Ploeg 1998]; ATP + H2O + ethanesulfonate-[sulfonate-binding protein][side 1] -> ADP + phosphate + ethanesulfonate[side 2] + [sulfonate-binding protein][side 1] [Van der Ploeg 1998, Van Der Ploeg 1998]; ATP + H2O + glutathione-[glutathione-binding protein][side 1] -> ADP + phosphate + glutathione[side 2] + [glutathione-binding protein][side 1] [Van der Ploeg 1998, Van Der Ploeg 1998]; ATP + H2O + hexanesulfonate-[sulfonate-binding protein][side 1] -> ADP + phosphate + hexanesulfonate[side 2] + [sulfonate-binding protein][side 1] [Van der Ploeg 1998, Van Der Ploeg 1998]; ATP + H2O + isothionate-[sulfonate-binding protein][side 1] -> ADP + phosphate + isothionate[side 2] + [sulfonate-binding protein][side 1] [Van der Ploeg 1998, Van Der Ploeg 1998]; ATP + H2O + lanthionine-[sulfonate-binding protein][side 1] -> ADP + phosphate + lanthionine[side 2] + [sulfonate-binding protein][side 1] [Van der Ploeg 1998, Van Der Ploeg 1998]; ATP + H2O + lipoic acid-[sulfonate-binding protein][side 1] -> ADP + phosphate + lipoic acid[side 2] + [sulfonate-binding protein][side 1] [Van der Ploeg 1998, Van Der Ploeg 1998]; ATP + H2O + methanesulfonate-[sulfonate-binding protein][side 1] -> ADP + phosphate + methanesulfonate[side 2] + [sulfonate-binding protein][side 1] [Van der Ploeg 1998, Van Der Ploeg 1998]; ATP + H2O + methionine sulfoxide-[sulfonate-binding protein][side 1] -> ADP + phosphate + methionine sulfoxide[side 2] + [sulfonate-binding protein][side 1] [Van der Ploeg 1998, Van Der Ploeg 1998]; ATP + H2O + methionine-[methionine-binding protein][side 1] -> ADP + phosphate + methionine[side 2] + [methionine-binding protein][side 1] [Van der Ploeg 1998, Van Der Ploeg 1998]; ATP + H2O + MOPS-[sulfonate-binding protein][side 1] -> ADP + phosphate + MOPS[side 2] + [sulfonate-binding protein][side 1] [Van der Ploeg 1998, Van Der Ploeg 1998]
Substrates and products in Bacillus subtilis: ATP + H2O + sulfate-[sulfate-binding protein][side 1] -> ADP + phosphate + sulfate[side 2] + [sulfate-binding protein][side 1] [Van der Ploeg 1998, Van Der Ploeg 1998]; ATP + H2O + sulfoacetate-[sulfonate-binding protein][side 1] -> ADP + phosphate + sulfoacetate[side 2] + [sulfonate-binding protein][side 1] [Van der Ploeg 1998, Van Der Ploeg 1998]; ATP + H2O + taurine-[sulfonate-binding protein][side 1] -> ADP + phosphate + taurine[side 2] + [sulfonate-binding protein][side 1] [Van der Ploeg 1998, Van Der Ploeg 1998]
Natural substrates and products in Corynebacterium glutamicum: ATP + H2O + aliphatic sulfonate-[sulfonate-binding protein][side 1] -> ADP + phosphate + aliphatic sulfonate[side 2] + [sulfonate-binding protein][side 1] [Koch 2005]
Function in Corynebacterium glutamicum: malfunction (deletion of either ssuC, ssuB, or ssuA always results in no growth on most aliphatic sulfonates) [Koch 2005]; physiological function (the enzyme genes ssuC, ssuB, and ssuA are essential for utilization of nearly all aliphatic sulfonates except sulfonates with a chain length of eight carbon atoms or more) [Koch 2005]
Natural substrates and products in Bacillus subtilis BD99: ATP + H2O + aliphatic sulfonate-[sulfonate-binding protein][side 1] -> ADP + phosphate + aliphatic sulfonate[side 2] + [sulfonate-binding protein][side 1] [Van Der Ploeg 1998]
Substrates and products in Bacillus subtilis BD99: ATP + H2O + butanesulfonate-[sulfonate-binding protein][side 1] -> ADP + phosphate + butanesulfonate[side 2] + [sulfonate-binding protein][side 1] [Van Der Ploeg 1998]; ATP + H2O + cysteate-[sulfonate-binding protein][side 1] -> ADP + phosphate + cysteate[side 2] + [sulfonate-binding protein][side 1] [Van Der Ploeg 1998]; ATP + H2O + cysteine-[cysteine-binding protein][side 1] -> ADP + phosphate + cysteine[side 2] + [cysteine-binding protein][side 1] [Van Der Ploeg 1998]; ATP + H2O + glutathione-[glutathione-binding protein][side 1] -> ADP + phosphate + glutathione[side 2] + [glutathione-binding protein][side 1] [Van Der Ploeg 1998]
Natural substrates and products in Escherichia coli: ATP + H2O + aliphatic sulfonate-[sulfonate-binding protein][side 1] -> ADP + phosphate + aliphatic sulfonate[side 2] + [sulfonate-binding protein][side 1] [Van Der Ploeg 1999]; ATP + H2O + alkanesulfonate-[alkanesulfonate-binding protein][side 1] -> ADP + phosphate + alkanesulfonate[side 2] + [alkanesulfonate-binding protein][side 1] [Kertesz 2001]
Natural substrates and products in Pseudomonas putida: ATP + H2O + alkanesulfonate-[alkanesulfonate-binding protein][side 1] -> ADP + phosphate + alkanesulfonate[side 2] + [alkanesulfonate-binding protein][side 1] [Kertesz 2001]
Natural substrates and products in Corynebacterium glutamicum ATCC 13032: ATP + H2O + aliphatic sulfonate-[sulfonate-binding protein][side 1] -> ADP + phosphate + aliphatic sulfonate[side 2] + [sulfonate-binding protein][side 1] [Koch 2005]
Natural substrates and products in Bacillus subtilis 168: ATP + H2O + alkanesulfonate-[alkanesulfonate-binding protein][side 1] -> ADP + phosphate + alkanesulfonate[side 2] + [alkanesulfonate-binding protein][side 1] [Kertesz 2001]

Enzyme: EC 7.6.2.14: ABC-type aliphatic sulfonate transporter.
Protein in Bacillus subtilis: studied in [Van der Ploeg 1998, Van Der Ploeg 1998, Kertesz 2001]
Names used in Bacillus subtilis: ssuBAC [Van der Ploeg 1998, Van Der Ploeg 1998]; alkanesulfonate transporter [Kertesz 2001]; SsuABC [Kertesz 2001]
Protein in Corynebacterium glutamicum: studied in [Koch 2005]
Names used in Corynebacterium glutamicum: aliphatic sulfonate transporting ATPase [Koch 2005]; SsuABC transporter [Koch 2005]; ssuCBA [Koch 2005]
Protein in Bacillus subtilis BD99: studied in [Van der Ploeg 1998, Van Der Ploeg 1998]
Protein in Escherichia coli: studied in [Van Der Ploeg 1999, Kertesz 2001]
Names used in Escherichia coli: ssuACB [Van Der Ploeg 1999]; alkanesulfonate transporter [Kertesz 2001]; SsuABC [Kertesz 2001]
Protein in Pseudomonas putida: studied in [Kertesz 2001]
Names used in Pseudomonas putida: alkanesulfonate transporter [Kertesz 2001]; SsuABC [Kertesz 2001]
Protein in Corynebacterium glutamicum ATCC 13032: studied in [Koch 2005]
Protein in Bacillus subtilis 168: studied in [Kertesz 2001]

References:
[Van der Ploeg 1998] Van der Ploeg, J.R.; Cummings, N.J.; Leisinger, T.; Connerton, I.F. Bacillus subtilis genes for the utilization of sulfur from aliphatic sulfonates (1998), Microbiology, 144, 2555-2561.
[Koch 2005] Koch, D.J.; Rueckert, C.; Rey, D.A.; Mix, A.; Puehler, A.; Kalinowski, J. Role of the ssu and seu genes of Corynebacterium glutamicum ATCC 13032 in utilization of sulfonates and sulfonate esters as sulfur sources (2005), Appl. Environ. Microbiol., 71, 6104-6114 .
[Van Der Ploeg 1999] Van Der Ploeg, J.; Iwanicka-Nowicka, R.; Bykowski, T.; Hryniewicz, M.; Leisinger, T. The Escherichia coli ssuEADCB gene cluster is required for the utilization of sulfur from aliphatic sulfonates and is regulated by the transcriptional activator Cbl (1999), J. Biol. Chem., 274, 29358-29365 .
[Van Der Ploeg 1998] Van Der Ploeg, J.; Cummings, N.; Leisinger, T.; Connerton, L. Bacillus subtilis genes for the utilization of sulfur from aliphatic sulfonates (1998), Microbiology, 144, 2555-2561 .
[Kertesz 2001] Kertesz, M. Bacterial transporters for sulfate and organosulfur compounds (2001), Res. Microbiol., 152, 279-290 .